Pathway figure: This figure shows the immunosuppressive microenvironment mediated by PD-1/PD-L1 pathway
Paper: The Evolving Landscape of PD-1/PD-L1 Pathway in Head and Neck Cancer. Xin-wei Qiao, et al. Front Immunol. 2020;11:1721. PMC7531035, Figure 1
Automatic matches of the figure's words to Homo sapiens gene names (unchecked): PDCD1, CD274, CD80, TAM

Caption: This figure shows the immunosuppressive microenvironment mediated by PD-1/PD-L1 pathway. CAF, Cancer-associated fibroblasts; TAM, Tumor-associated macrophages; Treg, regulatory T cells. (A) PD-L1 on tumor cells combines with PD-1 on cytotoxic T cells transmits an inhibitory second signal to T cells, causing effector T cells exhaustion, dysfunction and tumor progression. At the same time, PD-L1 can act as a ligand to bind with CD80 on effector T cells, competitively inhibits the binding of costimulatory molecule CD28 with CD80, and hinders T cell activation. (B) PD-L1 also binds to PD-1 on Tregs, resulting in immune suppression by raising the threshold for T-cell activation. (C) For NK cells, PD-1 represents an “activated” phenotype and binds to PD-L1 on tumor cells or stromal cells, leading to its dysfunction. (D) Activation of PD-1 signals on B cells can inhibit the proliferation of CD4+ and CD8 T+ cells. (E) Activated CD4+ T helper cells modulated the up-regulation of PD-L1 expression on macrophages via IFN-γ, and TAMs could mediate adaptive resistance and dampen tumor specific T cell function based on PD-L1 expression. (F) HNSCC tumor cells recruit fibroblasts and up-regulate PD-L1 expression on fibroblasts. Conversely, fibroblasts can increase PD-L1 expression on HNSCC cells. (G) PD-L1 on tumor cells binding with PD-1 can transmit anti-apoptotic signals to the tumor themselves. (H) PD-1 antibodies can competitively inhibit the binding of PD-1 to PD-L1, while PD-L1 antibodies bind to PD-1, and they both inhibit the activation of the PD-1/PD-L1 signal pathway and reverse the suppressive effect.
